Intermediary thiol metabolism in renal proximal tubular cells
The Role of Cystinosin in the Intermediary Thiol Metabolism and Redox Homeostasis in Kidney Proximal Tubular Cells. Rodolfo Sumayao, et al. Antioxidants (Basel). 2018 Dec;7(12):179. PMC6315507, F2

Intermediary thiol metabolism in renal proximal tubular cells. CySS-containing proteins are reabsorbed from the brushborder membrane (BBM) of the PTCs via receptor-mediated endocytosis (A). The CySS-containing proteins enter the lysosomal compartment via fusion of protein-loaded transport vesicles with the lysosomes (B). These proteins undergo cathepsin-catalyzed degradation which generates CySS (C). Cystinosin facilitates the proton-driven efflux of CySS from the lysosomes into the cytosol (D). Cystinosin-LKG can also facilitate exodus of CySS from other cytosolic compartments (E). Non-protein CySS can be taken up by PTCs through heterodimeric CySS transporters, b0,+AT-rBAT and AGT1rBAT, and contributes to the cytosolic CySS pool (F). In the cytosol, CySS is rapidly reduced to Cys by cytosolic reducing systems (G). Alternatively, Cys can also be produced via trans-sulfuration pathway (H). The Cys generated in the cytosol can be used for the synthesis of GSH via γ-glutamyl cycle (I) or synthesis intracellular proteins (J). Most of the GSH in the mitochondrial matrix is obtained from the cytosolic GSH pool via oxoglutarate carrier (OGC) or dicarboxylate carrier (DCC) (K). In the mitochondria, superoxide radicals (O2−•) generated from oxidative phosphorylation are converted to hydrogen peroxide (H2O2) by superoxide dismutase 2 (SOD2). H2O2 is eventually neutralized to water (H2O) by glutathione peroxidase (GPx) which requires GSH as a cofactor. The kidney extracts approximately 80% of GSH from the plasma. Approximately 50% of this GSH enters the PTCs via sodium–dicarboxylate cotransporter 2 (SDCT2) and organic anion transporters 1 and 3 (OAT1/3) at the BLM (L). Glomerular filtration accounts for approximately 30% of the GSH extraction via BBM route. GSH can also undergo turnover by efflux into the lumen via either organic anion transporting polypeptide 1 (OATP1) or multidrug resistance proteins 2 and 4 (MRP2/4) (M). The high activity of γ-glutamyltransferase (GGT) and dipeptidase (DP) in the BBM of PTC facilitates degradation of GSH to its constituent amino acids (N). The constituent amino acids are then taken up by their respective transporters (AAT) (O) and are used for the cytosolic re-synthesis of GSH. Enzymes of the γ-glutamyl cycle: γ-glutamylcysteine synthetase (1); GSH synthase (2); γ-glutamyl transpeptidase (3); γ-glutamyl cyclotransferase (4); 5-oxoprolinase (5).

Automatic matches of the figure's words to Homo sapiens gene names (unchecked): CTNS, AAT2, DCC, OATP1, SOD2, BLM
Automatic matches of the figure's words to Mus musculus gene names (unchecked): Ctns, dp, Dcc, Sod2, Blm
